MNXR206913: reaction in the MetaNetX namespace

Reaction: Sm (D18:1/21:0), Sphingomyelin [side 1] + H(+) [side 2] + ADP [side 2] + phosphate [side 2] = Sm (D18:1/21:0), Sphingomyelin [side 2] + ATP [side 2] + H2O [side 2]
Mass and charge balanced. Transport between compartments.
Compounds:
- Sm (D18:1/21:0), Sphingomyelin (MNXM1560755; vmhM:sphmyln18121_hs), C44H90N2O6P, charge 1, SMILES CCCCCCCCCCCCCC=CC(O)C(COP(=O)(O)OCC[N+](C)(C)C)N=C(O)CCCCCCCCCCCCCCCCCCCC
- H(+) (MNXM1; mnx:PROTON), H, charge 1, SMILES [H+]
- ADP (MNXM40333; chebi:456216), C10H12N5O10P2, charge -3, SMILES NC1=NC=NC2=C1N=CN2[C@@H]1O[C@H](COP(=O)([O-])OP(=O)([O-])[O-])[C@@H](O)[C@H]1O
- phosphate (MNXM9; chebi:43474), HO4P, charge -2, SMILES [H]OP(=O)([O-])[O-]
- ATP (MNXM3; chebi:30616), C10H12N5O13P3, charge -4, SMILES NC1=NC=NC2=C1N=CN2[C@@H]1O[C@H](COP(=O)([O-])OP(=O)([O-])OP(=O)([O-])[O-])[C@@H](O)[C@H]1O
- H2O (WATER; mnx:WATER), H2O, charge 0, SMILES [H]O[H]

The same reaction in each source database:
- VMH SPHMYLN18121_hs_ATPt: Water [cytosol] + ATP [cytosol] + Sm (D18:1/21:0), Sphingomyelin [cytosol] => h [cytosol] + ADP [cytosol] + hydrogenphosphate [cytosol] + Sm (D18:1/21:0), Sphingomyelin [extracellular]
